Kinetic measurements of one enzymatic reaction
Arabidopsis thaliana: acetolactate synthase (EC 2.2.1.6), ALS (P17597). Source: A double mutant allele, csr1-4, of Arabidopsis thaliana encodes an acetolactate synthase with altered kinetics (PMID 7767237).
  reverse direction; rate law Michaelis-Menten; pH 7.5, 30 °C; Vmax 7.5e-11 ± 1.944e-11 mol s^-1 g^-1, Km(Pyruvate) 0.00633 ± 0.00017 M, concentration(Pyruvate) 0.0001 to 0.04 M
  reverse direction
  reverse direction; inhibited by L-Valine; rate law Mixed competitive inhibition; pH 7.5, 30 °C; Ki(L-Valine) 0.00145 ± 5e-05 M, concentration(L-Valine) 0 to 0.005 M, concentration(Pyruvate) 0.005 to 0.02 M
  reverse direction; inhibited by L-Valine
  reverse direction; inhibited by L-Leucine; rate law Mixed competitive inhibition; pH 7.5, 30 °C; concentration(Pyruvate) 0.005 to 0.02 M, Ki(L-Leucine) 0.00044 ± 6e-05 M, concentration(L-Leucine) 0 to 0.005 M
  reverse direction; inhibited by L-Leucine
  reverse direction; inhibited by L-Isoleucine; rate law Mixed competitive inhibition; pH 7.5, 30 °C; concentration(L-Isoleucine) 0 to 0.005 M, Ki(L-Isoleucine) 0.00125 ± 5e-05 M, concentration(Pyruvate) 0.005 to 0.02 M
  reverse direction; inhibited by L-Isoleucine
Escherichia coli: acetolactate synthase (EC 2.2.1.6), gcl (P0AEP7). Source: Glyoxylate carboligase: a unique thiamin diphosphate- dependent enzyme that can cycle between the 4'-aminopyrimidinium and 1',4'-iminopyrimidine tautomeric forms in the absence of the conserved glutamate (PMID 22970650).
  reverse direction; cofactor FAD, Mg2+, Thiamine diphosphate
  reverse direction; cofactor Mg2+, FAD, Thiamine diphosphate
  reverse direction; cofactor Mg2+, Thiamine diphosphate, FAD
  reverse direction; cofactor Thiamine diphosphate, Mg2+, FAD
  values for wildtype, 30.0 °C: kcat/Km(Pyruvate) 0.05 M^-1 s^-1
  values for mutant I393A, 30.0 °C: kcat/Km(Pyruvate) 0.86 M^-1 s^-1
  values for mutant I393V, 30.0 °C: kcat/Km(Pyruvate) 0.11 M^-1 s^-1
  values for mutant L478A, 30.0 °C: kcat/Km(Pyruvate) 0.37 M^-1 s^-1
  values for mutant I479V, 30.0 °C: kcat/Km(Pyruvate) 0.3 M^-1 s^-1
  values for mutant V51D/I393A, 30.0 °C: kcat/Km(Pyruvate) 0.94 M^-1 s^-1
Escherichia coli: acetolactate synthase (EC 2.2.1.6), ilvG (P0DP90), ilvM (P0ADG1), ilvM (P0ADG1). Source: The carboligation reaction of acetohydroxyacid synthase II: steady-state intermediate distributions in wild type and mutants by NMR (PMID 15640355).
  reverse direction; cofactor Thiamine diphosphate; pH 7.6, 37 °C; Km(Thiamine diphosphate) 6.3e-07 M, Km(Pyruvate) 0.0052 M, kcat 23.3 s^-1, concentration(Thiamine diphosphate) 0.0001 M, concentration(Pyruvate) 0.1 M
  reverse direction; cofactor Thiamine diphosphate
Escherichia coli: acetolactate synthase (EC 2.2.1.6), ilvG (P0DP90), ilvM (P0ADG1), ilvG (P0DP90). Source: The carboligation reaction of acetohydroxyacid synthase II: steady-state intermediate distributions in wild type and mutants by NMR (PMID 15640355).
  reverse direction; cofactor Thiamine diphosphate
  values for wildtype AHAS isozyme II, pH 7.6, 37.0 °C: Km(Pyruvate) 0.0052 M, Km(Thiamine diphosphate) 6.3e-07 M, kcat(Pyruvate) 23.3 s^-1, kcat(Thiamine diphosphate) 23.3 s^-1
  values for mutant His-WT, pH 7.6, 37.0 °C: Km(Thiamine diphosphate) 1.2e-06 M, Km(Pyruvate) 0.006 M, kcat(Thiamine diphosphate) 19.8 s^-1, kcat(Pyruvate) 19.8 s^-1
  values for mutant His-Met250Ala, pH 7.6, 37.0 °C: Km(Thiamine diphosphate) 1.2e-06 M, Km(Pyruvate) 0.036 M, kcat(Thiamine diphosphate) 3.03 s^-1, kcat(Pyruvate) 3.03 s^-1
  values for mutant His-Trp464Leu, pH 7.6, 37.0 °C: Km(Pyruvate) 0.0112 M, Km(Thiamine diphosphate) 1.7e-06 M, kcat(Pyruvate) 13.9 s^-1, kcat(Thiamine diphosphate) 13.9 s^-1
  values for mutant His-Arg276Lys, pH 7.6, 37.0 °C: Km(Pyruvate) 0.038 M, Km(Thiamine diphosphate) 2e-06 M, kcat(Pyruvate) 3.27 s^-1, kcat(Thiamine diphosphate) 3.27 s^-1
Lactococcus lactis subsp. lactis: acetolactate synthase (EC 2.2.1.6).
  reverse direction; rate law Hill Cooperativity; concentration(Pyruvate) 0 to 0.2 M, Hill coefficient(Pyruvate) 2.4, S_half(Pyruvate) 0.05 M, Vmax 0.001717 katal g^-1
  reverse direction; rate law Competitive inhibition; Ki(2-(alpha-Hydroxyethyl)thiamine diphosphate) 3e-05 M
Lactococcus lactis subsp. lactis: acetolactate synthase (EC 2.2.1.6). Source: Isolation, characterization, and physiological role of the pyruvate dehydrogenase complex and alpha-acetolactate synthase of Lactococcus lactis subsp. lactis bv. diacetylactis (PMID 1624471).
  reverse direction; cofactor Thiamine diphosphate; rate law Michaelis-Menten; Km(Thiamine diphosphate) 3.2e-06 M, Vmax 0.001717 katal g^-1
Nicotiana tabacum: acetolactate synthase (EC 2.2.1.6), ALS SURB (P09114), ALS SURA (P09342). Source: The active site and mechanism of action of recombinant acetohydroxy acid synthase from tobacco (PMID 14644413).
  reverse direction; rate law Michaelis-Menten; recombinant; pH 6, 37 °C; kcat/Km(Pyruvate) 91.6 M^-1 s^-1, pKa 8.25 ± 0.15, concentration(Pyruvate) 0.075 M, pKa 6.48 ± 0.2, kcat 0.527 s^-1, pKa 8.44 ± 0.12
Nicotiana tabacum: acetolactate synthase (EC 2.2.1.6), ALS SURA (P09342), ALS SURB (P09114). Source: The active site and mechanism of action of recombinant acetohydroxy acid synthase from tobacco (PMID 14644413).
  reverse direction; rate law Michaelis-Menten; recombinant; pH 6, 37 °C; pKa 8.9 ± 0.17, pKa 8.65 ± 0.1, kcat 0.634 s^-1, pKa 6.83 ± 0.13, kcat/Km(Pyruvate) 10.5 M^-1 s^-1, concentration(Pyruvate) 0.075 M

Reaction: CO2 + 2-Acetolactate <-> 2 Pyruvate (SABIO-RK)
Pathways: 2-Oxocarboxylic acid metabolism; Biosynthesis of amino acids; Biosynthesis of secondary metabolites; Butanoate metabolism; C5-branched dibasic acid metabolism; Metabolic pathways; Pantothenate and CoA biosynthesis; Valine, leucine and isoleucine biosynthesis
KEGG Reaction: R00006 R00226
MetaNetX Reaction: MNXR146818
Rhea Reaction: 25250
MetaCyc Reaction: ACETOLACTSYN-RXN